MNXR134671: reaction in the MetaNetX namespace

Reaction: Shisonin (MNXM1369265) = Cyanin (MNXM1371152)
Not balanced or not checked.
Compounds:
- Shisonin (MNXM1369265; seedM:cpd08879), C36H36O18, charge 0, SMILES O=C1C=C2OC(C3=CC=C(O)C(O)=C3)=C(O[C@@H]3O[C@H](COC(=O)/C=C/C4=CC=C(O)C=C4)[C@@H](O)[C@H](O)[C@H]3O)C=C2C(O[C@@H]2O[C@H](CO)[C@@H](O)[C@H](O)[C@H]2O)=C1
- Cyanin (MNXM1371152; seedM:cpd05546), C27H30O16, charge 0, SMILES O=C1C=C2OC(C3=CC=C(O)C(O)=C3)=C(O[C@@H]3O[C@H](CO)[C@@H](O)[C@H](O)[C@H]3O)C=C2C(O[C@@H]2O[C@H](CO)[C@@H](O)[C@H](O)[C@H]2O)=C1
EC numbers: 2.3.1.-

The same reaction in each source database:
- ModelSEED rxn04400: Cyanin = Shisonin
